Organism: Methanocaldococcus fervens (strain DSM 4213 / JCM 15782 / AG86) (Methanococcus fervens)

Member: 2-amino-5-formylamino-6-ribosylaminopyrimidin-4(3H)-one 5'-monophosphate deformylase, gene arfB (Mefer_0820), UniProt C7P7V6, EC 3.5.1.102
  2-amino-5-formylamino-6-(5-phospho-D-ribosylamino)pyrimidin-4(3H)-one + H2O = 2,5-diamino-6-(1-D-ribosylamino)pyrimidin-4(3H)-one 5'-phosphate + formate + H(+) [RHEA:27282]
  Cofactors: Fe(2+), Zn(2+)
  Function: Catalyzes the hydrolysis of the formamide of 2-amino-5-formylamino-6-ribosylamino-4(3H)-pyrimidinone 5'-monophosphate (FAPy) to form 2,5-diamino-6-ribosylamino-4(3H)-pyrimidinone 5'-phosphate (APy).
  Evidence for the pathway: by sequence model
Member: 2-phospho-L-lactate guanylyltransferase, gene cofC (Mefer_1466), UniProt C7P592, EC 2.7.7.68
  (2S)-2-phospholactate + GTP + H(+) = (2S)-lactyl-2-diphospho-5'-guanosine + diphosphate [RHEA:63424]
  Function: Guanylyltransferase that catalyzes the activation of (2S)-2-phospholactate (2-PL) as (2S)-lactyl-2-diphospho-5'-guanosine, via the condensation of 2-PL with GTP. It is involved in the biosynthesis of coenzyme F420, a hydride carrier cofactor.
  Evidence for the pathway: by sequence model

Pathway: coenzyme F420 biosynthesis (cofactor biosynthesis) in Methanocaldococcus fervens (strain DSM 4213 / JCM 15782 / AG86) (Methanococcus fervens).
